Ortholog: serine-type anaerobic sulfatase-maturating enzyme
KEGG ortholog K24118
Symbol: atsB, chuR, aslB
EC: 1.1.98.7

[Genes in model organisms]
Escherichia coli K-12 MG1655: aslB
